Organism: Escherichia coli K-12 MG1655
General function: bacterial-type flagellum-dependent cell motility
Specific function: Controls the length of the flagellar hook.

Gene Ontology
Function: bacterial-type flagellum assembly; bacterial-type flagellum hook; bacterial-type flagellum-dependent cell motility

Protein: Flagellar hook-length control protein (fliK, b1943, UniProt P52614)